Defining the Molecular Nexus of Cancer, Type 2 Diabetes and Cardiovascular Disease
Defining the Molecular Nexus of Cancer, Type 2 Diabetes and Cardiovascular Disease. S.M. Cabarcas, et al. Curr Mol Med. ;10(8):744-755. PMC3448443, F2

(A) AMPK in cancer. Upon cellular stress, the activation of AMPK results in the phosphorylation of both p53 and TSC2. p53 activation results in activation of p21 which then results in inhibition of CDK leading to cell cycle arrest. Additionally, p53 activation also results in activation of PTEN which functions as an antagonist of the PI3K pathway, leading to mTOR activation, resulting in the inhibition of protein synthesis and cellular growth. TSC2 activation by AMPK results in GAP activation leading to the inactivation of RHEB. RHEB inactivation leads to the inhibition of the mTOR pathway resulting in the inhibition of protein synthesis and cellular growth as well. (B) AMPK in type 2 diabetes. High glucose levels result in the inhibition of AMPK activation leading to the development of type 2 diabetes. The anti-hyperglycemic agent metformin leads to AMPK activation resulting in inhibition of ACC leading to either activation of fatty acid oxidation or inhibition of lipogenic enzymes. (C) AMPK in cardiovascular disease. Cardiac hypertrophy, LKB1 and CAMKK lead to AMPK activation resulting in the activation of critical pathways involved in cardiovascular disease. AICAR activates AMPK resulting in GLUT4 translocation and results in an increase in glucose uptake and glycolysis which is cardioprotective.

Candidate Homo sapiens genes, from OCR of the figure and alias matching: TSC2, RHEB, PTEN, MTOR
